Pathway figure: TRAIL-R1/-R2 apoptotic signaling pathway
Paper: TNF-related apoptosis-inducing ligand (TRAIL): A new path to anti-cancer therapies. Peter A. Holoch, et al. Eur J Pharmacol. ;625(1-3):63-72. PMC2783837, Figure 2
Text mining of the figure suggests these Homo sapiens genes: FADD, BID, XIAP

Caption: Schematic representation of TRAIL-R1/-R2 apoptotic signaling pathway.
